# HNRNPH1
Type: protein
Organism: Homo sapiens
Identifier: P31943
Protein name: Heterogeneous nuclear ribonucleoprotein H

Targets:
- HNRNPH1 increases the expression of SRC by post transcriptional regulation. PMID 9858532
- HNRNPH1 down-regulates the quantity of TERF2 by post transcriptional regulation. PMID 27117401